polysaccharide biosynthesis protein PslE
KEGG ortholog K20998
Symbol: pslE

Pathways
  Biofilm formation - Pseudomonas aeruginosa (map02025)

Genes in model organisms
  Pseudomonas aeruginosa PAO1: pslE

Cross-references
  COG: COG3206

References
  Jackson KD et al. Identification of psl, a locus encoding a potential exopolysaccharide that is essential for Pseudomonas aeruginosa PAO1 biofilm formation. J Bacteriol 186:4466-75 (2004) PMID:15231778
